MNXR160447: Omega-3 desaturase (16:1(9Z)/20:4(8Z,11Z,14Z,17Z))(PC sn-2)

Reaction: Phosphatidylcholine(16:1(9Z)/20:4(8Z,11Z,14Z,17Z)) (MNXM1093741) + 2 Ferrocytochrome b5 (MNXM726614) + 2 NAD(+) (MNXM8) + 2 H2O (WATER) = Phosphatidylcholine(16:1(9Z)/20:3(8Z,11Z,14Z)) (MNXM1093742) + 2 NADH (MNXM10) + 2 Ferricytochrome b5 (MNXM726596) + O2 (MNXM735438)
Not balanced or not checked.

The same reaction in each source database:
- BiGG PCW3DS_HDE_ETA_sn2_c (Omega-3 desaturase (16:1(9Z)/20:4(8Z,11Z,14Z,17Z))(PC sn-2)): 2 H2O H2O + 2 Nicotinamide adenine dinucleotide + 2 Ferrocytochrome b5 + Phosphatidylcholine(16:1(9Z)/20:4(8Z,11Z,14Z,17Z)) = 2 Nicotinamide adenine dinucleotide - reduced + O2 O2 + 2 Ferricytochrome b5 + Phosphatidylcholine(16:1(9Z)/20:3(8Z,11Z,14Z))
